# dl-Methylephedrine hydrochloride and diphenhydramine hydrochloride
KEGG drug D04311
Also called: Asdrin (TN)

Properties
  Component: dl-Methylephedrine hydrochloride, Diphenhydramine hydrochloride

Efficacy
  Antitussive

Cross-references
  PubChem: 17398049
